PINK1
Bos taurus, iPTMnet

Note: the organism is that of the substrates

Substrates (phosphorylation sites) (1):
- UBB (ubiquitin B): S65 (UniProt); PMID 26116755
